Enzyme: MYLK (myosin light chain kinase)
Species: Homo sapiens
Database: iPTMnet

Substrates (phosphorylation sites) (3):
- CALD1 (caldesmon 1): S700 (neXtProt); S73 (neXtProt); S744 (neXtProt); T666 (neXtProt); T735 (neXtProt); S744 (SIGNOR); PMID 20536391
- MYL9 (myosin light chain 9): S20 (SIGNOR); T19 (SIGNOR); PMID 19851336
- MYLK (myosin light chain kinase): S1760 (neXtProt); S1768 (neXtProt); T1748 (neXtProt); PMID 7711037
